Mustard Compounds
Homo sapiens, Comparative Toxicogenomics Database, MeSH D009150

Mustard Compounds results in increased phosphorylation of protein:
- RPS6KA2, TP53 (PMID 17204746)

Mustard Compounds results in increased degradation of protein:
- NFKBIA (PMID 17204746)

Interactions in context:
- caffeic acid phenethyl ester inhibits the reaction [Mustard Compounds results in increased phosphorylation of RPS6KA2 protein] (PMID 17204746)
- caffeic acid phenethyl ester inhibits the reaction [Mustard Compounds results in increased phosphorylation of TP53 protein] (PMID 17204746)
